Text mining of the figure suggests these Homo sapiens genes: INSR, PPARA, APOB, TG, ANGPTL4, CYP7A1

Caption: Hepatic lipid metabolic pathway during pregnancy. Pregnancy leads to insulin resistance and downregulation of insulin receptor (INSR), and increases in transport of fatty acids (FAs) from plasma and adipose tissue, triglyceride (TG) and cholesterol that are transported by high-density lipoproteins (HDL) particles to the liver. Carbohydrate-responsive element-binding protein (ChREBP) is involved in triglyceride synthesis from FAs and glycerol, and peroxisome proliferator activated receptor alpha (PPARα) and PPARγ regulate the β-oxidation of FA to release ATP through tricarboxylic acid cycle. Microsomal triglyceride transfer protein (MTP) and angiopoietin like 4 (ANGPTL4) modulate VLDL assembly by apolipoprotein B (ApoB) and TG, which result in an increase in VLDL release from the liver. In addition, cytochrome P450 family 7 subfamily A member 1 (CYP7A1) converts cholesterol to bile acids that are released from the liver to improve the digestion and absorption of lipids. Moreover, some free FAs are oxidized as ketone bodies that are released from the liver
Paper: Maternal nutrient metabolism in the liver during pregnancy. Hongxu Fang, et al. Front Endocrinol (Lausanne). 2024;15(NA). PMC10987773, F4
Pathway figure: Hepatic lipid metabolic pathway during pregnancy
